# NrtR regulon

Organism: Vibrio vulnificus CMCP6
Source: RegPrecise 3
Regulator type: Transcription factor
Regulation mode: repressor
Size: 3 genes in 2 operons
Method: comparative genomics reconstruction; positions are relative to the first gene's start codon

Regulated operons:
Operon nrtR-pncA
  Site: TTTGTCAATTTTTGTTACTAA at -203 (score 6.1)
  nrtR (VV1_2373): Nudix-related transcriptional regulator NrtR
  pncA (VV1_2374): Nicotinamidase (EC 3.5.1.19)
Operon pncB
  Site: TTAGTAACAAAAATTGACAAA at -96 (score 6.1)
  pncB (VV1_2372): Nicotinate phosphoribosyltransferase (EC 2.4.2.11)

Biological process: NAD biosynthesis
Effector: Adenosine diphosphate ribose
Regulator family: NrtR
Regulator locus tag: VV1_2373
Regulog: NrtR - Vibrionales
